MNXR182646: Digalactosyldiacylglycerol synthase

Reaction: UDP + 1-18:3-2-16:0-digalactosyldiacylglycerol = UDP-alpha-D-galactose + 1-18:3-2-16:2-monogalactosyldiacylglycerol
Not balanced or not checked.
EC numbers: 2.4.1.241 (digalactosyldiacylglycerol synthase)

The same reaction in each source database:
- ModelSEED rxn38956 (Digalactosyldiacylglycerol synthase; RXN-1225.c.chlamyexp.CPD-8078_CPD-8162): UDP-galactose + 4 H+ + 1-(9Z,12Z,15Z-octadecatrienoyl)-2-(7Z,10Z-hexadecadienoyl)-3-O-beta-D-galactosyl-sn-glycerol = UDP + 1-18:3-2-16:0-digalactosyldiacylglycerol
